7(8) 7'(8')-tetrahydrojusticidin B (cpd23893) in ModelSEED biochemistry

formula C21H20O6, charge 0, mass 368.0; SMILES COc1cc2c(cc1OC)C(c1ccc3c(c1)OCO3)C1C(=O)OCC1C2; InChIKey LAFREGHROJJWDK-UHFFFAOYSA-N

Synonyms: 7(8),7'(8')-tetrahydrojusticidin B

MetaCyc CPD-13464

Consumed in:
- NAD + 7(8) 7'(8')-tetrahydrojusticidin B <=> NADH + H+ + 7(8)-dihydrojusticidin B (rxn22915)
- 7(8) 7'(8')-tetrahydrojusticidin B => Matairesinol (rxn43814)